A KEGG ortholog group

Pathways:
- Cationic antimicrobial peptide (CAMP) resistance (map01503)

This ortholog is predicted membrane protein.
KEGG ortholog K19239
Symbol: sapZ

Cross-references:
- COG: COG2855

References:
- Mason KM et al. A mutation in the sap operon attenuates survival of nontypeable Haemophilus influenzae in a chinchilla model of otitis media. Infect Immun 73:599-608 (2005) doi:10.1128/IAI.73.1.599-608.2005
- Shelton CL et al. Sap transporter mediated import and subsequent degradation of antimicrobial peptides in Haemophilus. PLoS Pathog 7:e1002360 (2011) doi:10.1371/journal.ppat.1002360
